Target: GJC2
Organism: Homo sapiens
Identifier: Q5T442
Protein name: Gap junction gamma-2 protein

Regulation collected from pathway and interaction resources:
- GJC2 (Gap junction gamma-2 protein) acts on GJC2 [Baccin2019; PMID 12126230]
- SOX10 (Transcription factor SOX-10) activates GJC2 [SPIKE; PMID 16822525]
- SOX10 (Transcription factor SOX-10) induces transcription of GJC2 [ExTRI, GEREDB, HOCOMOCO, NTNU.Curated, TFactS, TFe, TRRUST, DoRothEA confidence A; PMID 16822525, 20695017]

Intercellular roles and location: cell surface, cell surface ligand, gap junction, plasma membrane, transmembrane